beta-carotene isomerase (D27, UniProt Q7XA78)

Organism: Arabidopsis thaliana
Cofactors: Iron
EC: 5.2.1.14

Function:
Beta-carotene isomerase, located in the chloroplast, catalyzes the first reaction in the 5-deoxystrigol biosynthesis pathway whereby beta-carotene is converted into 9-cis-beta-carotene. It requires iron as a cofactor.

Reactions catalysed:
B-Carotene <=> 9-cis-β-Carotene
B-Carotene => 9-cis-β-Carotene